Cys-Gly (cpd01017) in ModelSEED biochemistry

formula C5H10N2O3S, charge 0, mass 178.0; SMILES [NH3+][C@@H](CS)C(=O)NCC(=O)[O-]; InChIKey ZUKPVRWZDMRIEO-VKHMYHEASA-N

Synonyms: Cys-Gly zwitterion; L-Cysteinylglycine; L-cysteinyl-glycine; L-cysteinylglycine; cysteinylglycine

KEGG C01419; MetaCyc CYS-GLY; ChEBI 61694; BiGG cgly

Formed in:
- H2O + GSH <=> L-Glutamate + Cys-Gly (rxn00350, EC 2.3.2.2, 3.4.19.13)
- H+ [outside] + Cys-Gly [outside] <=> H+ [inside] + Cys-Gly [inside] (rxn05529)
- H2O [inside] + ATP [inside] + Cys-Gly [outside] => ADP [inside] + Phosphate [inside] + H+ [inside] + Cys-Gly [inside] (rxn05539, EC 3.6.3.23, 3.A.1.5.-)
- GSH + L-Amino acid <=> Cys-Gly + (5-L-Glutamyl)-L-amino acid (rxn05952, EC 2.3.2.2)
- Cys-Gly [inside] <=> Cys-Gly [outside] (rxn08211)
- L-Alanine + GSH <=> Cys-Gly + 5-L-Glutamyl-L-alanine (rxn09521)
- L-Alanine + GSH <=> Cys-Gly + R-S-Alanylglycine (rxn12899)
- GSH + Amino-Acids-20 <=> Cys-Gly + 5-L-GLUTAMYL-L-AMINO-ACID (rxn24179, EC 2.3.2.2)
- GSH + L-Hypoglycin <=> Cys-Gly + Hypoglycine B (rxn25402, EC 2.3.2.2)
- GSH <=> Cys-Gly + 5-Oxoproline (rxn28948, EC 4.3.2.7)
- H2O + N-(4-oxoglutaryl)-L-cysteinylglycine <=> 2-Oxoglutarate + Cys-Gly (rxn42246, EC 3.5.1.128)
- GSH + Glycylglycine <=> Cys-Gly + gamma-L-Glu-Gly-Gly (rxn47389)
Consumed in:
- H2O + Cys-Gly <=> Glycine + L-Cysteine (rxn00650, EC 3.4.11.1, 3.4.11.2)